PLCG2 (phospholipase C, gamma 2 (phosphatidylinositol-specific))
Signalling relations curated in SPIKE. Organism: Homo sapiens.

Member of: PLC-gamma (family)
Upstream: GP VI:phosphorylated Fc Epsilon R1 gamma:Collagen activates (+) PLCG2 by phosphorylation. At the beginning of this reaction, 1 molecule of 'Phospholipase C gamma 2' is present. At the end of this reaction, 1 molecule of 'Phosphorylated phospholipase C gamma 2' is present.

This reaction is mediated by the 'protein-tyrosine kinase activity' of 'GP VI:phosphorylated Fc Epsilon R1 gamma:Collagen IV: Syk complex'.
Generated from reactome catalysis protein_tyrosine_kinase_activity_of_GP_VI_phosphorylated_Fc_Epsilon_R1_gamma_Collagen_IV__Syk_complex__plasma_membrane_ and reaction Syk-mediated phosphorylation of Phospholipase C gamma 2 [Gibbins, JM 1997, PMID 9280292]
Upstream: BTK activates (+) PLCG2 by phosphorylation [Kim 2004, PMID 15509800]
Upstream: TEC activates (+) PLCG2 by phosphorylation [Humphries 2004, PMID 15184383]
Upstream: ITK activates (+) PLCG2 by phosphorylation [Humphries 2004, PMID 15184383]
Interacts with: TOX4 (IP) [PMID 16713569]; LYN [PMID 8395016]; LAT2 (IP) [PMID 16713569]; FYN (IP) [PMID 16713569]; ERBB2 [PMID 16273093]; LCP2 (IP) [PMID 16189514]; TRIM27 (IP) [PMID 16713569]; DVL2 (IP) [PMID 16713569]; LAT (IP) [PMID 16189514]; EPOR (Y2H) [PMID 17145710]; PRKD1 [PMID 8885868]; NBR1 (IP) [PMID 16713569]; ZNF512B (Y2H) [PMID 15231748]; DAPP1 [PMID 10770799]; EGFR [PMID 16273093]; EPB41L2 (IP) [PMID 16713569]; BLNK (IP) [PMID 10438904, 16189514]; FHL2 (IP) [PMID 16713569]; PHC2 (IP) [PMID 16713569]; CD19 [PMID 10706702]; PIK3R1 [PMID 17474147]; SYK [PMID 19783684]; LIME1 [PMID 16249387]; CBLB (IP) [PMID 16189514]